Schematic representation of biosynthesis and processing of N-linked oligosaccharides showing known inhibitors and key targets for inhibition
Biosynthetic Machinery Involved in Aberrant Glycosylation: Promising Targets for Developing of Drugs Against Cancer. Andréia Vasconcelos-dos-Santos, et al. Front Oncol. 2015;5:138. PMC4479729, F2

Schematic representation of biosynthesis and processing of N-linked oligosaccharides showing known inhibitors and key targets for inhibition. Inhibitors of the lipid-linked saccharide pathway (LSPi), tunicamycin, castanopermine (Cast), 1-deoxynojirimycin (DNJ), 1-deoxymannojirimycin (DMJ), swansonine, and indolizidine (Indol).
